IMP biosynthesis via salvage pathway in Methanocaldococcus sp. (strain FS406-22)

Class: Purine metabolism

Sub-pathway: IMP from hypoxanthine
Step 1 of 1: Hypoxanthine/guanine phosphoribosyltransferase, gene hpt (MFS40622_0597), UniProt D3S8C7, EC 2.4.2.8
  IMP + diphosphate = hypoxanthine + 5-phospho-alpha-D-ribose 1-diphosphate [RHEA:17973]
  GMP + diphosphate = guanine + 5-phospho-alpha-D-ribose 1-diphosphate [RHEA:25424]
  Location: Cytoplasm
  Evidence for the pathway: by sequence model
